Protein: DIAPH1 (diaphanous related formin 1)
Species: Homo sapiens
Database: PhosphoSitePlus regulatory sites
Protein type: Actin-binding; Adaptor/scaffold; Motility/polarity/chemotaxis
UniProt: O60610

Modified sites with a known effect (1):
- T768 phosphorylation: PVLPFGLtPKKLYKP | function: protein degradation; molecular association, regulation | protein binding: KIF1A (induced); ACTB (induced) | note: induces sumoylation;  modulates mitochondrial movement | PMID 23325789
